A glycan

[Properties]
Composition: (GlcN)1 (*)2

[Reactions]
Chitosan(n+m) + H2O <=> Chitosan(n) + Chitosan(m) (R06175, EC 3.2.1.132)
D-Glucosamine + Chitosan(n) <=> Chitosan(n+1) + H2O (R06225, EC 3.2.1.165)
beta-1,4-Poly-N-acetyl-D-glucosamine + n H2O <=> this glycan + n Acetate (R06241, EC 3.5.1.41)

[Classification]
Compounds with biological roles > Carbohydrates > Polysaccharides > Homopolysaccharides

This glycan is Chitosan.
KEGG glycan G10536
Also called: beta-1,4-Poly-D-glucosamine; (GlcN)1 (*)2

[Comment]
Same as: C00734 C06023

[Cross-references]
GlyTouCan: G82804CF

[References]
Hekmat O et al. Subsite structure of the endo-type chitin deacetylase from a deuteromycete, Colletotrichum lindemuthianum: an investigation using steady-state kinetic analysis and MS. Biochem J 374:369-80 (2003) PMID:12775215
